Tcerg1 (MGI:MGI:1926421)
Organism: Mus musculus
Type: Gene Ontology causal activity model

Annotated activities:
- Tcerg1 has DNA-binding transcription factor activity [sequence similarity: PMID 10578054]
- Tcerg1 acts causally upstream of or within DNA-templated transcription [sequence similarity: PMID 10578054]
- Tcerg1 has proline-rich region binding [direct assay: PMID 17915251]
Other statements:
- Tcerg1 (located in nuclear matrix) [sequence similarity: PMID 10578054]